# Gamma-secretase complex (APH1A, PSEN1, PSENEN, NCSTN variant)

Organism: Homo sapiens

## Subunits
Gamma-secretase subunit APH-1A (APH1A, UniProt Q96BI3). Essential subunit of the gamma-secretase complex, an endoprotease complex that catalyzes the intramembrane cleavage of integral proteins such as Notch receptors and APP (beta-amyloid precursor protein). It probably represents a stabilizing cofactor for the presenilin homodimer that promotes the formation of a stable complex.
Nicastrin (NCSTN, UniProt Q92542). Essential subunit of the gamma-secretase complex, an endoprotease complex that catalyzes the intramembrane cleavage of integral membrane proteins such as Notch receptors and APP (beta-amyloid precursor protein). It probably represents a stabilizing cofactor required for the assembly of the gamma-secretase complex.
Presenilin-1 (PSEN1, UniProt P49768), EC 3.4.23.-. Probable catalytic subunit of the gamma-secretase complex, an endoprotease complex that catalyzes the intramembrane cleavage of integral membrane proteins such as Notch receptors and APP (beta-amyloid precursor protein). Requires the other members of the gamma-secretase complex to have a protease activity. May play a role in intracellular signaling and gene expression or in linking chromatin to the nuclear membrane. Stimulates cell-cell adhesion though its association with the E-cadherin/catenin complex. Under conditions of apoptosis or calcium influx, cleaves E-cadherin promoting the disassembly of the E-cadherin/catenin complex and increasing the pool of cytoplasmic beta-catenin, thus negatively regulating Wnt signaling. May also play a role in hematopoiesis
Gamma-secretase subunit PEN-2 (PSENEN, UniProt Q9NZ42). Essential subunit of the gamma-secretase complex, an endoprotease complex that catalyzes the intramembrane cleavage of integral membrane proteins such as Notch receptors and APP (beta-amyloid precursor protein). Probably represents the last step of maturation of gamma-secretase, facilitating endoproteolysis of presenilin and conferring gamma-secretase activity.